Action of cryoablation combined with immune checkpoint blockers
Modern cancer therapy: cryoablation meets immune checkpoint blockade. Qi Liu, et al. Front Oncol. 2024;14(NA). PMC10881233, F2

Mechanism of action of cryoablation combined with immune checkpoint blockers. Following cryoablation, coagulative necrotic tumor tissue releases a large number of antigens, prompting APCs to uptake these antigens and increase the expression of MHC molecules and co-stimulatory ligands CD80/CD86. T lymphocyte activation requires two signals: Firstly, the TCR recognizes antigen peptides bound to MHC molecules on APCs, providing an antigen recognition signal; secondly, the co-stimulatory receptor CD28 on T cells binds with CD80/CD86 on APCs, transmitting a co-stimulatory signal. These two signals together promote the activation and proliferation of T cells. Activated tumor-specific T cells can recognize and destroy both local and distant tumor cells, realizing the immunological effect of cryoablation. (A) However, in the abscopal tumor tissue, the binding of PD-1 on some T cell surfaces to PD-L1 on tumor cells inhibits co-stimulatory signals, leading to impaired proliferation and reduced cytotoxicity of T cells, transforming them into “exhausted” T cells, and thus triggering tumor immune escape. (B) The combined use of PD-1 inhibitors can block the PD-1/PD-L1 axis, restoring the signaling pathway and thus reviving the proliferative and effector capabilities of these “exhausted” T cells to achieve the objective of killing tumor cells

Candidate Homo sapiens genes, from OCR of the figure and alias matching: APC, CD80, CD86, CD28
